Organism: Oryza sativa

Steps in order:

Step 1. acetolactate synthase
Equation: 2 PYR → 2-acetolactate + CO2
Compartment: cytosol
Catalysed by: acetolactate synthase, acetolactate synthase activity (EC 2.2.1.6)
Pyruvate is converted to 2-acetolactate by enzymatic activity of acetolactate synthase.
Where:
  PYR = pyruvate
  2-acetolactate = (2S)-2-hydroxy-2-methyl-3-oxobutanoic acid
  acetolactate synthase = any of ACT domain containing protein (LOC_OS11G14950.1), ACT domain containing protein (LOC_OS02G39570.1), thiamine pyrophosphate enzyme (LOC_OS02G30630.1) (ALS1), thiamine pyrophosphate enzyme (LOC_OS04G32010.1) (ALS2), thiamine pyrophosphate enzyme (LOC_OS04G31960.1), MYB family transcription factor (LOC_OS02G34630.1) (Os02g0551400), Indole-3-pyruvic acid decarboxylase (LOC_OS07G49250.1) (PDC3), PHD-finger domain containing protein (LOC_OS06G51450.1), Indole-3-pyruvic acid decarboxylase (LOC_OS05G39310.1) (PDC1), CBS domain containing membrane protein (LOC_OS03G52690.1), guanine nucleotide exchange factor (LOC_OS03G21080.1), tartronate-semialdehyde synthase (Os01g0160100), Indole-3-pyruvic acid decarboxylase (LOC_OS03G18220.1) (PDC2), Indole-3-pyruvic acid decarboxylase (LOC_OS05G39320.1) (Os05g0469800)
Leads to: step 2

Step 2. ketol-acid reductoisomerase
Equation: 2-acetolactate + NADPH + H+ → 2,3-dihydroxy-isovalerate + NADP+
Compartment: cytosol
Catalysed by: ketol-acid reductoisomerase, ketol-acid reductoisomerase activity (EC 1.1.1.86)
2-acetolactate is converted to 2,3-dihydroxy-isovalerate by enzymatic activity of ketol-acid reductoisomerase.
Where:
  2,3-dihydroxy-isovalerate = (R)-2,3-dihydroxy-3-methylbutanoic acid
  ketol-acid reductoisomerase = any of ketol-acid reductoisomerase (LOC_OS05G49800.1) (Os05g0573700), ketol-acid reductoisomerase (LOC_OS01G46380.1)
Leads to: step 3

Step 3. dihydroxy-acid dehydratase
Equation: 2,3-dihydroxy-isovalerate → H2O + KIV
Compartment: cytosol
Catalysed by: dihydroxy-acid dehydratase (LOC_OS08G44530.1) (Os08g0559600), dihydroxy-acid dehydratase activity (EC 4.2.1.9)
2,3-dihydroxy-isovalerate is converted to 2-keto-isovalerate by enzymatic activity of dihydroxy-acid dehydratase.
Where:
  KIV = 3-methyl-2-oxobutanoate
Leads to: step 4
Leads on, in another pathway, to: 2-isopropylmalate synthase; Branched-chain amino acid aminotransferase

Step 4. branched-chain amino acid aminotransferase - reverse
Equation: L-Glu + KIV → L-Val + 2OG
Compartment: cytosol
Catalysed by: branched-chain-amino-acid transaminase, branched-chain-amino-acid:2-oxoglutarate transaminase activity (EC 2.6.1.42)
2-keto-isovalerate is converted to L-valine by enzymatic activity of branched-chain amino acid aminotransferase.
Where:
  L-Glu = L-glutamate(1-)
  L-Val = L-valine zwitterion
  2OG = 2-oxoglutarate(2-)
  branched-chain-amino-acid transaminase = any of aminotransferase domain containing protein (LOC_OS10G40200.1), aminotransferase domain containing protein (LOC_OS05G48450.1) (Os05g0558400), aminotransferase domain containing protein (LOC_OS04G47190.1) (Os04g0559400), aminotransferase domain containing protein (LOC_OS03G01600.1) (Os03g0106400), aminotransferase domain containing protein (LOC_OS02G17330.1) (LOC_Os10g40200), aminotransferase (LOC_OS03G24460.1)

Genes (22): ALS1, ALS2, LOC_OS04G31960.1, LOC_OS06G51450.1, LOC_Os01g46380, LOC_Os02g39570, LOC_Os03g21080, LOC_Os03g24460, LOC_Os03g52690, LOC_Os10g40200, LOC_Os11g14950, Os01g0160100, Os02g0551400, Os03g0106400, Os04g0559400, Os05g0469800, Os05g0558400, Os05g0573700, Os08g0559600, PDC1, PDC2, PDC3

Pathway: Valine biosynthesis
Plant Reactome R-OSA-1119600; GO: L-valine biosynthetic process (GO:0009099)

Part of: Amino acid biosynthesis

valine biosynthesis
Developed by Gramene.org